faf1 (ZFIN:ZDB-GENE-040426-2863)
Organism: Danio rerio
Type: Gene Ontology causal activity model

Annotated activities:
- faf1 acts causally upstream of or within fin regeneration [mutant phenotype: PMID 28871129]
- faf1 acts causally upstream of or within pharyngeal system development [mutant phenotype: PMID 21295280]
- faf1 acts causally upstream of or within cartilage development [mutant phenotype: PMID 21295280]